Agonism of PIEZO1 prevents aggravated periodontitis with traumatic occlusion via MAPK signaling pathway
Agonism of PIEZO1 prevents aggravated periodontitis with traumatic occlusion via MAPK signaling pathway. Xia Wang, et al. iScience. 2025 Nov 21;28(11). PMC12605257, F11

Schematic diagram illustrated the mechanisms by which traumatic occlusion aggravated periodontitis via PIEZO1 and its association with the MAPK signaling pathwayThis figure was created by Figdraw

Text mining of the figure suggests these Homo sapiens genes: PIEZO1, MAPK1, MAPK3, MAPK11, MAPK12, MAPK13, MAPK14, MAPK8, MAPK9, MAPK10, SMCP, MOCOS, ZC4H2, ALPP, ATHS, SLPI, CCL27, ATRNL1, PDLIM3, NAT10, ASRGL1, TNF, IL6, RUNX2, CRK, AIMP2, GRAP2, AHSA1, POLDIP2, EPHB2, SPP1
